Possible Homo sapiens genes, matched automatically to the figure's text: DROSHA, DGCR8, AGO1, AGO4, AGO2, AGO3

Caption: Steps in miRNA biogenesis. miRNAs are mainly transcribed by RNA polymerase II (RNAPII) into initial transcripts know as pre-miRNA, which are processed either via a canonical pathway, in which they are cropped by the Drosha-DGCR8 complex, or via the Mirtrons pathway, in which they are spliced to form hairpin-like miRNA precursors called pre-miRNAs. These precursors are exported from the nucleus to the cytoplasm in an Exportin-5-RanGTP—dependent manner. In the cytoplasm, they are processed by Dicer into an imperfect duplex comprising mature miRNAs and a complementary fragment called miRNA. The processed miRNAs are then loaded onto the RISC and are guided to their mRNA targets through interacting with various members of the Argonaute family such as Ago1–4 or Ago2 to form RISCs that are known as miRNP or miRISC. miRNA-mediated gene silencing or activation could be achieved through several identified mechanisms such as mRNA deadenylation, translational repression or translational activation, and possibly many more mechanisms yet to be discovered. Different base-paring combinations of miRNA-mRNA through their unique complementarities could result in gene silencing or gene activation.
Paper: MicroRNAs in Liver Disease. XIN WEI WANG, et al. Gastroenterology. 2012 Jun;142(7):1431-1443. PMC6311104, F2
Pathway figure: Steps in miRNA biogenesis
